# TCA Cycle-13 (PW124452)

Organism: Escherichia coli (strain K12)
Category: Metabolic

## Description
also known as the TCA cycle (tricarboxylic acid cycle) or the Krebs cycle – is a series of chemical reactions used by all aerobic organisms to release stored energy through the oxidation of acetyl-CoA derived from carbohydrates, fats, and proteins.

## Compounds and other labels in the diagram
Fumaric acid; Succinate